RPL26A (SGD:S000004336)
Organism: Saccharomyces cerevisiae S288C
Type: Gene Ontology causal activity model

Annotated activities:
- RPL26A has RNA binding [PMID 6337137]
- RPL26A acts in cytoplasmic translation [PMID 18782943]
- RPL26A has structural constituent of ribosome [PMID 18782943]
Other statements:
- RPL26A (part of cytosolic large ribosomal subunit) [PMID 9672752]